MNXR187928: reaction in the MetaNetX namespace

Reaction: L-homomethionine + 2 Reduced flavin + 2 O2 = CO2 + 4-Methylthiobutanaldoxime + 2 Flavin + 3 H2O
Not balanced or not checked.
Compounds:
- L-homomethionine (MNXM1371805; chebi:50708), C6H13NO2S, charge 0, SMILES CSCCC[C@H](N)C(=O)O
- Reduced flavin (MNXM728242; seedM:cpd21035), C12H11N4O2*, charge 0, SMILES [*]N1C2=CC(C)=C(C)C=C2NC2C(=O)NC(=O)N=C21
- O2 (MNXM735438; chebi:15379), O2, charge 0, SMILES O=O
- CO2 (MNXM13; chebi:16526), CO2, charge 0, SMILES O=C=O
- 4-Methylthiobutanaldoxime (MNXM722851; keggC:C17241), C5H11NOS, charge 0, SMILES CSCCC/C=N/O
- Flavin (MNXM729101; seedM:cpd11630), C12H9N4O2*, charge 0, SMILES [*]N1C2=CC(C)=C(C)C=C2N=C2C(=O)NC(=O)N=C21
- H2O (WATER; mnx:WATER), H2O, charge 0, SMILES [H]O[H]

The same reaction in each source database:
- ModelSEED rxn48315: 2 O2 + Homomethionine + 2 Reduced flavin = 3 H2O + CO2 + 2 H+ + 2 Flavin + 4-Methylthiobutanaldoxime
